Organism: Homo sapiens

Regulation collected from pathway and interaction resources:
1. AR (Androgen receptor) regulates transcription of [this gene product] [HTRIdb; PMID 20610535]
2. E2F4 (Transcription factor E2F4) regulates transcription of [this gene product] [HTRIdb; PMID 17531812]
3. NR1I2 (Nuclear receptor subfamily 1 group I member 2) induces transcription of [this gene product] [HTRI, HTRIdb, DoRothEA confidence D; PMID 19129222]

Intercellular roles and location: intracellular, peripheral, transmembrane

Target: ALG1
Identifier: Q9BT22
Protein name: Chitobiosyldiphosphodolichol beta-mannosyltransferase